Clozapine (JAN/USP/INN)
KEGG drug D00283
Also called: Clozaril (TN)

## Properties
  Formula: C18H19ClN4
  Exact mass: 326.1298
  Mol weight: 326.82

## Efficacy
  Antipsychotic

## Diseases
  Treatment-resistant schizophrenia

## Targets
  HTR2A
  HTR2C
  HTR3
  ADRA2
  DRD4

## Pathways of the targets
  Neuroactive ligand-receptor interaction (hsa04080)
  Serotonergic synapse (hsa04726)
  Dopaminergic synapse (hsa04728)

## Metabolism
  Enzyme: CYP1A2, CYP3A4

## Class
  Neuropsychiatric agent
  DG01478  Dopamine antagonist
  DG01476  Dopamine D4-receptor antagonist
  DG03200  Antipsychotic agent
  DG03064  Atypical antipsychotic
  Metabolizing enzyme substrate
  DG01892  CYP1A2 substrate
  DG01633  CYP3A/CYP3A4 substrate
  DG02913  CYP3A4 substrate

## Classification
  Anatomical Therapeutic Chemical (ATC) classification > N NERVOUS SYSTEM > N05 PSYCHOLEPTICS > N05A ANTIPSYCHOTICS > N05AH Diazepines, oxazepines, thiazepines and oxepines > N05AH02 Clozapine
  USP drug classification > Antipsychotics > Treatment-Resistant > Clozapine
  Therapeutic category of drugs in Japan > 1  Agents affecting nervous system and sensory organs > 11  Agents affecting central nervous system > 117  Psychotropics > 1179  Others
  Drug groups > Neuropsychiatric agent > DG01478  Dopamine antagonist > DG01476  Dopamine D4-receptor antagonist
  Drug groups > Neuropsychiatric agent > DG03200  Antipsychotic agent > DG03064  Atypical antipsychotic
  Drug groups > Metabolizing enzyme substrate > DG01892  CYP1A2 substrate
  Drug groups > Metabolizing enzyme substrate > DG01633  CYP3A/CYP3A4 substrate > DG02913  CYP3A4 substrate
  Target-based classification of drugs > G Protein-coupled receptors > Rhodopsin family > Adrenaline > ADRA2
  Target-based classification of drugs > G Protein-coupled receptors > Rhodopsin family > Dopamine > DRD4
  Target-based classification of drugs > G Protein-coupled receptors > Rhodopsin family > Serotonin > HTR2A
  Target-based classification of drugs > G Protein-coupled receptors > Rhodopsin family > Serotonin > HTR2C
  Target-based classification of drugs > Ion channels > Ligand-gated ion channels > Serotonin > HTR3
  New drug approvals in Japan [br08318.html] > Drugs with new active ingredients
  Drug metabolizing enzymes and transporters [br08309.html] > Drug metabolizing enzymes
  Pharmacogenomic biomarkers [br08341.html] > Polymorphisms and mutations affecting drug response

## Comment
  Multi-acting receptor targeted antipsychotic (MARTA)
  Tricyclic compound
  Same as: C06924
  Therapeutic category: 1179
  ATC code: N05AH02
  Product: D00283<JP/US>

## Cross-references
  CAS: 5786-21-0
  PubChem: 7847349
  ChEBI: 3766
  PDB-CCD: VBU[PDBj]
  LigandBox: D00283
  NIKKAJI: J8.061F
